RHEA:49508: phosphinomethylmalate = 2-(phosphinatomethylidene)butanedioate + H2O

Left side:
- phosphinomethylmalate [2-phosphinomethylmalate(3−)]: CHEBI:91181; formula C5H6O7P, charge -3; SMILES O=C([O-])CC(O)(C[PH](=O)[O-])C(=O)[O-]
Right side:
- 2-(phosphinatomethylidene)butanedioate [2-(phosphinatomethylidene)succinate(3−)]: CHEBI:131651; formula C5H4O6P, charge -3; SMILES O=C([O-])C/C(=C/[PH](=O)[O-])C(=O)[O-]
- H2O [water]: CHEBI:15377; formula H2O, charge 0; SMILES O
Reaction SMILES (left to right): [H]P(=O)([O-])CC(O)(CC(=O)[O-])C(=O)[O-]>>O=C([O-])C/C(=C/[PH](=O)[O-])C(=O)[O-].[H]O[H]
Status: approved, chemically balanced.
Cross-references: MetaCyc RXN-17527
Comment: RHEA:49508 part of RHEA:49504

Enzymes curated in Swiss-Prot (1 proteins, 1 organisms):
- Streptomyces viridochromogenes (strain DSM 40736 / JCM 4977 / BCRC 1201 / Tue 494): pmi, Phosphinomethylmalate isomerase (D9XF46; physiological direction left-to-right; curator inference; PMID:11472937)

Literature: PMID:11472937
